n beta-GlcNAc-P-undecaprenol + Polyglycerolphosphate lipoteichoic acid <=> n di-trans,poly-cis-Undecaprenyl phosphate + G13185
KEGG reaction R12811

## Equation
n beta-GlcNAc-P-undecaprenol + Polyglycerolphosphate lipoteichoic acid <=> n di-trans,poly-cis-Undecaprenyl phosphate + G13185

## Compounds
- di-trans,poly-cis-Undecaprenyl phosphate (C17556, C55H91O4P)

## Pathways
- Teichoic acid biosynthesis (map00552)

## Orthologs
- lipoteichoic acid glycosylation protein (yfhO, K25619)
